Organism: Homo sapiens
Source: PhosphoSitePlus regulatory sites

Modified sites with a known effect (9):
- S135 phosphorylation: AMQMELQsPEYKLSK | function: phosphorylation | process: carcinogenesis, altered; cell growth, altered | PMID 21045017
- Y156 phosphorylation: MTDYNPNyCFAGKTS | function: molecular association, regulation | process: transcription, induced | protein binding: SNTB1 (induced); IRS1 (induced) | PMID 17086210; 17110082; 8633037
- S164 phosphorylation: CFAGKTSsISDLKEV | function: phosphorylation | process: carcinogenesis, altered; cell growth, altered | PMID 21045017
- Y338 phosphorylation: FGMARDIyRASYYRK | domain PK_Tyr_Ser-Thr | function: enzymatic activity, induced | PMID 19887368
- Y342 phosphorylation: RDIYRASyYRKGGCA | domain PK_Tyr_Ser-Thr | function: enzymatic activity, induced | PMID 19887368
- Y343 phosphorylation: DIYRASYyRKGGCAM | domain PK_Tyr_Ser-Thr | function: molecular association, regulation; enzymatic activity, induced | process: carcinogenesis, altered | protein binding: VAV3 (induced); SHP-1 (induced) | note: SHP1 phosphatase mediates tyrosine dephosphorylation of ALK | PMID 17998938; 19887368; 20424160
- S497 phosphorylation: AKREEERsPAAPPPL | function: phosphorylation | process: carcinogenesis, altered; cell growth, altered | PMID 21045017
- Y567 phosphorylation: TSLWNPTyGSWFTEK | function: molecular association, regulation | process: transcription, induced | protein binding: SNTB1 (induced); SHC1 (induced) | PMID 17086210; 17110082; 8633037
- Y664 phosphorylation: TAPGAGHyEDTILKS | process: cell growth, induced; transcription, induced; signaling pathway regulation | note: SHH/GLI1 signaling pathway | PMID 16469875; 17110082; 19244133

Protein: NPM/ALK
Protein type: KINASE; Kinase, protein; Protein kinase, TK; Protein kinase, tyrosine (receptor)
UniProt: AAA58698
